# Methyl isothiocyanate
KEGG compound C18587

## Properties
Formula: C2H3NS
Exact mass: 72.9986
Mol weight: 73.12

## Classification
Pesticides > Pesticides > Insecticides > Nematicides

## Cross-references
CAS: 556-61-6
PubChem: 124489261
